Organism: Badhamia polycephala (Many-headed slime mold) (Physarum polycephalum)

Member: Cytochrome c oxidase subunit 1, gene COX1, UniProt Q07434, EC 7.1.1.9
  4 Fe(II)-[cytochrome c] + O2 + 8 H(+)(in) => 4 Fe(III)-[cytochrome c] + 2 H2O + 4 H(+)(out) [RHEA:11436]
  Cofactors: heme, Cu cation
  Location: Mitochondrion inner membrane; Multi-pass membrane protein
  Evidence for the pathway: by similarity

Pathway: oxidative phosphorylation (energy metabolism) in Badhamia polycephala (Many-headed slime mold) (Physarum polycephalum).
